MNXR167957: reaction in the MetaNetX namespace

Reaction: 1-O-octadecyl-sn-glycero-3-phosphocholine + H(+) + acetate = 1-O-octadecyl-2-acetyl-sn-glycero-3-phosphocholine + H2O
Mass and charge balanced.

The same reaction in each source database:
- Rhea 41183: 1-O-octadecyl-2-acetyl-sn-glycero-3-phosphocholine + H2O = 1-O-octadecyl-sn-glycero-3-phosphocholine + acetate + H(+)
